polymyxin A biosynthesis (MetaCyc pathway)

1 reaction in ModelSEED biochemistry, ordered through shared intermediates.

1. 10 ATP + L-Leucine + 3 L-Threonine + 6 L-2,4-Diaminobutyrate + 6-methyloctanoyl-CoA => CoA + 10 PPi + 10 AMP + 11 H+ + polymyxin A
  unnamed reaction, rxn46722

Classes: Antibiotic Biosynthesis; Secondary Metabolite Biosynthesis